MIR4716 (Homo sapiens): relations recorded in Comparative Toxicogenomics Database

MIR4716 is affected by sodium fluoride [PMID 26339601].